Pathway figure: Schematic presentation of: a) the gene cluster encoding for OTC biosynthesis from S
Paper: Biosynthesis of Oxytetracycline by Streptomyces rimosus: Past, Present and Future Directions in the Development of Tetracycline Antibiotics. Hrvoje Petković, et al. Food Technol Biotechnol. 2017 Mar;55(1):3-13. PMC5434370, F4

Caption: Schematic presentation of: a) the gene cluster encoding for OTC biosynthesis from S. rimosus. The enzymatic activity of each putative gene is marked with different symbols and corresponds to the legend. The function of each gene product in the OTC gene cluster (in a) corresponds to the proposed OTC biosynthetic pathway (in b); and b) the biosynthetic pathway of oxytetracycline (OTC) and chlortetracycline (CTC), based on the biosynthetic gene clusters of OTC and CTC from S. rimosus and S. aureofaciens, respectively. The position on the tetracycline backbone of each proposed tetracycline precursor modified by the corresponding enzyme from the OTC (CTC) enzyme complex at each proposed biosynthetic step is shadowed. For colour version see: www.ftb.com.hr
